Source: MiMeDB, the Microbial Metabolites Database

Reactions (main precursor => main product):
N-Acetylmuramate 6-phosphate => D-Lactic acid; enzyme: N-acetylmuramic acid 6-phosphate etherase; found in 1 microbe, among them Escherichia coli; source PathBank

Reaction type: Bond cleavage